ANKRD13B
Organism: Homo sapiens
Identifier: Q86YJ7
Protein name: Ankyrin repeat domain-containing protein 13B

Regulation collected from pathway and interaction resources:
hsa-miR-373-3p targets the mRNA of ANKRD13B [miRecords; PMID 15685193]
Binding partners, no direction known: RPLP1 [HPRD, SPIKE; PMID 16169070, 17145710]

Intercellular roles and location: intracellular, plasma membrane